Relations between molecules in a Homo sapiens pathway from NCI Pathway Interaction Database.
Pathway Commons derived these pairs by rule from the database's reactions. Any PMIDs belong to those reactions, and may not test the pair.

- Ca ++ affects MAPK1, MAPK3 [PMID 1330321, 7898932, 7992057, 8223433, 8226933, 8248196 and 72 more].
- GTP affects MAPK1, MAPK3 [PMID 1330321, 7898932, 7992057, 8223433, 8226933, 8248196 and 68 more].
- sphingosine 1-phosphate affects MAPK1, MAPK3 [PMID 1330321, 7898932, 7992057, 8223433, 8226933, 8248196 and 71 more].
- estrogen affects AKT1 [PMID 9094314, 12538620, 15048073, 15339792, 15843522, 16894566 and 2 more]; ESR1 [PMID 11029009, 12021401, 18657504, 25014179, 28539435, 35077665].
- AKT1 changes the state of NFKB1 [PMID 10224060]; YWHAE [PMID 10224060, 12919677].
- Each of CDKN1B, IRF1 changes the state of DKC1, HSP90AA1, PTGES3, TERT [PMID 15710386].
- ESR1 changes the state of AKT1 [PMID 1374684, 1381348, 1652056, 2466336, 2833705, 7543144 and 186 more].
- IFNG changes the state of DKC1, HSP90AA1, PTGES3, TERT [PMID 15710386]; MAPK1, MAPK3 [PMID 1330321, 1883394, 7898932, 7992057, 8125934, 8223433 and 86 more].
- IL2 changes the state of AKT1 [PMID 1652056, 7637810, 7982920, 8052307, 8524413, 8617294 and 64 more]; DKC1, HSP90AA1, PTGES3, RPS6KB1, TERT [PMID 12586360]; MAPK1, MAPK3 [PMID 1330321, 7898932, 7992057, 8223433, 8226933, 8248196 and 69 more]; MTOR [PMID 1652056, 7982920, 8052307, 9029085, 9307042, 9593664 and 28 more].
- PIF1 changes the state of DKC1, TERT [PMID 11850778, 14690602, 15189140, 15316005, 16121131, 16522649 and 4 more]; HSP90AA1, PTGES3 [PMID 16522649].
- PRKCA changes the state of DKC1, HSP90AA1, PTGES3 [PMID 9837921, 16508638]; MAPK1, MAPK3 [PMID 1330321, 7898932, 7992057, 8223433, 8226933, 8248196 and 70 more].
- UBE3A changes the state of DKC1, HSP90AA1, PTGES3 [PMID 15655249, 16869756].
- AKT1 controls phosphorylation of TERT [PMID 10224060, 15843522, 22366458, 22902867, 25999477].
- ESR1 controls phosphorylation of AKT1 [PMID 9094314, 11029403, 11044445, 11438544, 11532940, 12431978 and 9 more].
- IL2 controls phosphorylation of AKT1 [PMID 8524413, 8617294, 8978681, 9065430, 9094314, 9108028 and 20 more]; MAPK1, MAPK3 [PMID 1330321, 7898932, 7992057, 8223433, 8226933, 8248196 and 68 more].
- PRKCA controls phosphorylation of MAPK1, MAPK3 [PMID 1330321, 7898932, 7992057, 8223433, 8226933, 8248196 and 68 more]; TERT [PMID 9837921, 16508638].
- TERF2 controls phosphorylation of ATM [PMID 12956959].
- UBE3A controls phosphorylation of TERT [PMID 15655249, 16869756].
- YWHAE controls phosphorylation of MAPK1, MAPK3 [PMID 1330321, 7898932, 7992057, 8223433, 8226933, 8248196 and 68 more].
- ESR1 controls transport of AKT1 [PMID 9094314, 12538620, 15048073, 15339792, 15843522, 16894566 and 2 more].
- IL2 controls transport of AKT1 [PMID 8524413, 8617294, 8978681, 9065430, 9094314, 9108028 and 20 more].
- AKT1 controls expression of TERT [PMID 15048073, 15843522].
- E2F1 controls expression of TERT [PMID 11433024, 19451745].
- Each of EGF, EGFR controls expression of TERT [PMID 12037663].
- Each of FOS, JUN controls expression of TERT [PMID 16135795].
- Each of HDAC1, IL2, RBBP4, RBBP7, SAP18, SAP30, SIN3A, SIN3B, ZNFX1 controls expression of TERT.
- Each of HDAC2, SP1, SP3 controls expression of TERT [PMID 10637317, 12151407].
- IFNAR2 controls expression of TERT [PMID 11110707, 15710386].
- IFNG controls expression of CDKN1B [PMID 15710386, 17960384]; TERT [PMID 12545159].
- IRF1 controls expression of CDKN1B [PMID 15710386]; TERT [PMID 12545159].
- MAX controls expression of TERT [PMID 10022128, 16287840, 16765199, 17967894].
- MXD1 controls expression of TERT [PMID 16765199].
- MYC controls expression of TERT [PMID 10022128, 10637317, 12151407, 16287840, 16785237, 17967894 and 2 more].
- NR2F2 controls expression of TERT [PMID 15331176].
- PRKCA controls expression of TERT [PMID 11742099, 12681489].
- SMAD3 controls expression of TERT [PMID 16785237].
- TERT controls expression of CCND1 [PMID 16843438, 19571879].
- UBE3A controls expression of TERT [PMID 15371341, 15655249, 16869756].
- WT1 controls expression of TERT [PMID 10601322].
- Found in complexes with one another: AKT1, DKC1, HSP90AA1, MTOR, PTGES3, RPS6KB1, TERT [PMID 11425855, 14681455, 16403413, 18082603, 19179534, 20351177 and 6 more].
- Found in complexes with one another: DKC1, HSP90AA1, HUS1, PTGES3, RAD1, RAD9A, TERT [PMID 9872989, 11340080, 11572977, 11907025, 12578958, 14611806 and 7 more].
- Found in complexes with one another: DKC1, HNRNPC, HSP90AA1, PTGES3, TERT.
- Found in complexes with one another: DKC1, HSP90AA1, NCL, PTGES3, TERT.
- Found in complexes with one another: DKC1, HSP90AA1, PINX1, PTGES3, TERT.
- Found in complexes with one another: DKC1, HSP90AA1, PTGES3, SMG5, TERT.
- Found in complexes with one another: DKC1, HSP90AA1, PTGES3, SMG6, TERT [PMID 19179534].
- Found in complexes with one another: NFKB1, TERT, YWHAE.
- Found in complexes with one another: TERT, XRCC5, XRCC6 [PMID 1465419, 8422676, 8486698, 9442054, 10783163, 10984620 and 18 more].
- Found in complexes with one another: ABL1, TERT.
- Found in complexes with one another: ACD, DCLRE1B, POT1, TERF1, TERF2, TINF2 [PMID 14681455, 15133513, 15181449, 15231715, 15316005, 15383534 and 5 more].
- Found in complexes with one another: MRE11, NBN, RAD50, TERF2, TERF2IP [PMID 8756642, 9590181, 9651580, 9705271, 10346816, 10426999 and 32 more].
- Found in complexes with one another: ATM, TERF2.
- Found in complexes with one another: BLM, TERF2 [PMID 12768206].
- Found in complexes with one another: PARP2, TERF2.
- Found in complexes with one another: TERF2, WRN [PMID 12181313].
- Found in complexes with one another: HDAC1, HDAC2, RBBP4, RBBP7, SAP18, SAP30, SIN3A, SIN3B, UBE3A, ZNFX1 [PMID 9139820, 9150133, 9150134, 9150135, 9150137, 9620804 and 58 more].
- Found in complexes with one another: HDAC2, SP1 [PMID 12670868].
- Found in complexes with one another: HDAC2, SP3.
- Found in complexes with one another: TERF1, TNKS [PMID 12080061, 15133513, 15316005].
- Found in complexes with one another: EGF, EGFR.
- Found in complexes with one another: FOS, JUN [PMID 7816143, 8628277, 9334186, 9443941, 9510247, 9732876 and 8 more].
- Found in complexes with one another: IFNG, IRF1.
- Found in complexes with one another: MAX, MXD1 [PMID 8224841, 12553908, 14681455, 30054853].
- Found in complexes with one another: MYC, SMAD3.

Genes (69): ABL1, ACD, AKT1, ATM, BLM, CCND1, CDKN1B, DCLRE1B, DKC1, E2F1, EGF, EGFR, ESR1, FOS, HDAC1, HDAC2, HNRNPC, HSP90AA1, HUS1, IFNAR2, IFNG, IL2, IRF1, JUN, MAPK1, MAPK3, MAX, MRE11, MTOR, MXD1, MYC, NBN, NCL, NFKB1, NR2F2, PARP2, PIF1, PINX1, POT1, PRKCA, PTGES3, RAD1, RAD50, RAD9A, RBBP4, RBBP7, RPS6KB1, SAP18, SAP30, SIN3A, SIN3B, SMAD3, SMG5, SMG6, SP1, SP3, TERF1, TERF2, TERF2IP, TERT, TINF2, TNKS, UBE3A, WRN, WT1, XRCC5, XRCC6, YWHAE, ZNFX1
Small molecules (4): Ca ++; GTP; estrogen; sphingosine 1-phosphate

Pathway: Regulation of Telomerase